lipopolysaccharide 3-alpha-galactosyltransferase (EC 2.4.1.44): catalytic mechanism

Lipo-polysaccharide galactosyl transferase (LGTC) is a retaining glycosyl transferase which catalyses the transfer of alpha-D-galactose to a terminal lactose during the synthesis of lipo-polysaccharides with retention of stereochemistry at the anomeric carbon. The enzyme held at the surface of the bacterial plasma membrane through electrostatic interaction between basic residues and phospho-lipids and interactions between hydrophobic regions.
Reference protein: Q93EK7
Reaction: beta-D-galactosyl group (CHEBI:16289) + UDP-alpha-D-galactose(2-) (CHEBI:66914) => alpha-D-galactosyl-(1->4)-beta-D-galactosyl group (CHEBI:139098) + UDP(3-) (CHEBI:58223) + hydron (CHEBI:15378)

Catalytic residues:
- Lys250 (Lys250 in PDB 1ga8 chain A, CATH 3.90.550.10): electrostatic stabiliser, hydrogen bond donor, polar interaction
- Asp103 (Asp103 in PDB 1ga8 chain A, CATH 3.90.550.10): metal ligand
- Asp105 (Asp105 in PDB 1ga8 chain A, CATH 3.90.550.10): metal ligand
- His244 (His244 in PDB 1ga8 chain A, CATH 3.90.550.10): metal ligand
- His78 (His78 in PDB 1ga8 chain A, CATH 3.90.550.10): electrostatic stabiliser, hydrogen bond donor
- Gln189 (Gln189 in PDB 1ga8 chain A, CATH 3.90.550.10): covalently attached, electrostatic stabiliser, nucleofuge, nucleophile, polar interaction
- Asp130 (Asp130 in PDB 1ga8 chain A, CATH 3.90.550.10): electrostatic stabiliser, hydrogen bond acceptor
- Asp188 (Asp188 in PDB 1ga8 chain A, CATH 3.90.550.10): electrostatic stabiliser, hydrogen bond acceptor

Mechanism proposal 1 (rating 3 of 3): It follows an SNi-type mechanism, similar to that of the OtsA enzyme. Lacking a strong nucleophile like other retaining enzymes in the glycosyltransferase 6 family (Gln189 is a poor nucleophile), O4 from lactose (galactose) directly attacks C1 on galactose in UDP-galactose front side via a dissociative SNi transition state. Proton transfer likely occurs from the 4'OH to O3 on the beta phosphate (UDP). The surrounding active site residues and Mn2+ ion help promote the front-side mechanism in the stabilisation of the reactant transition states. So far it is unclear whether a shortly lived intermediate like OtsA forms in the reaction and identify exactly the residues to stabilise the intermediate. Regardless, for LGTC it is far more favourable to proceed via a SNi mechanism, intermediate or not as opposed to the double displacement mechanism previously proposed.
Step 1. Nucleophilic attack by 4'OH on glucose on the 1' anomeric C is facilitated by the protonation of the leaving group UDP.
Chemical components: overall reactant used, proton transfer, overall product formed, bimolecular nucleophilic substitution
References: Retaining glycosyltransferase mechanism studied by QM/MM methods: lipopolysaccharyl-α-1,4-galactosyltransferase C transfers α-galactose via an oxocarbenium ion-like transition state. (PMID:22352786); Crystal structure of the retaining galactosyltransferase LgtC from Neisseria meningitidis in complex with donor and acceptor sugar analogs. (PMID:11175908)

Mechanism proposal 2 (rating 1 of 3): Structural data and comparisons to similar enzymes suggests a double displacement reaction, while computer modelling favours front side SNi attack. The first mechanism requires Gln189 to act as a nucleophile at the anomeric carbon, forming an enzyme-substrate imidic ester intermediate which is then attacked by the 4-OH group of the acceptor sugar. Inferred proton transfer to the UDP leaving group phosphate. Gln189 has subsequently been shown to be a weak nucleophile where a SNi mechanism is far more favoured with other enzymes also being shown to follow the SNi path.
Step 1. Gln189 carbonyl acts as a nucleophile and attacks C1 on UDP-galactose to form a covalent intermediate.
Step 2. Nucleophilic attack of the 4'OH on the enzyme-substrate intermediate.
Chemical components: enzyme-substrate complex formation, inferred reaction step, overall product formed, bimolecular nucleophilic substitution, native state of enzyme regenerated, enzyme-substrate complex cleavage, intermediate collapse, overall reactant used, intermediate formation, proton transfer
References: Molecular modeling insights into the catalytic mechanism of the retaining galactosyltransferase LgtC (PMID:15010308); Crystal structure of the retaining galactosyltransferase LgtC from Neisseria meningitidis in complex with donor and acceptor sugar analogs. (PMID:11175908)
